Kinase or kinase group: PKC group
Species: Bos taurus
Database: Phospho.ELM

Substrates and sites (14):
- GFAP (glial fibrillary acidic protein): S8 MERRRVTSATRRSYVSSS; S13 RRRVTSATRRSYVSSSEMVVG; S34 GRRLGPGTRLSLARMPPPLPA; PMID 2155236
- ANXA2 (annexin A2): S26 DHSTPPSAYGSVKAYTNFDAE; PMID 2946940
- PPP3CA (protein phosphatase 3 catalytic subunit alpha): S411 RAIGKMARVFSVLREESESVL; PMID 2550447
- NRGN (neurogranin): S36 ANAAAAKIQASFRGHMARKKI; PMID 1824695
- TNNI3 (troponin I3, cardiac type): S44 EPHAKKKSKISASRKLQLKTL; S46 HAKKKSKISASRKLQLKTLML; S79 ERRGEKGRALSTRCQPLELAG; T145 FDLRGKFKRPTLRRVRISADA; PMID 2584239
- P02687: S7 AAQKRPSQRSKYLASAS; S10 AAQKRPSQRSKYLASASTMD; S45 ILDSLGRFFGSDRGAPKRGSG; S54 GSDRGAPKRGSGKDGHHAART; S114 KGRGLSLSRFSWGAEGQKPGF; S131 KPGFGYGGRASDYKSAHKGLK; S150 LKGHDAQGTLSKIFKLGGRDS; S160 SKIFKLGGRDSRSGSPMARR; PMID 2413024, 6208326
- P0C0S9: S2 MSGRGKQGGKAR; S20 KARAKAKTRSSRAGLQFPVGR; PMID 1500420, 1137958
- H1-2 (H1.2 linker histone, cluster member): S103 VQTKGTGASGSF; PMID 3134256
- MPZ (myelin protein zero): S181 GKLHKTAKDASKRGRQTPVLY; S204 LDHSRSTKAASEKKTKGLGES; S214 SEKKTKGLGESRKDKK; PMID 1700069
- GAP43 (growth associated protein 43): S41 AHKAATKIQASFRGHITRKKL; PMID 2140056
- PFKFB2 (6-phosphofructo-2-kinase/fructose-2,6-biphosphatase 2): T476 NSFTPLSSSNTIRRPRNYSVG; PMID 2846551, 1322130
- GABRG2 (gamma-aminobutyric acid type A receptor subunit gamma2): S382 KKKNPLLRMFSFKAPTIDIRP; PMID 1321150
- MARCKS (myristoylated alanine rich protein kinase C substrate): S158 ETPKKKKKRFSFKKSFKLSGF; S162 KKKKRFSFKKSFKLSGFSFKK; S166 RFSFKKSFKLSGFSFKKNKKE; S169 FKKSFKLSGFSFKKNKKEAGE; PMID 2473066
- RHO (rhodopsin): S334 GKNPLGDDEASTTVSKTETSQ; T335 KNPLGDDEASTTVSKTETSQV; T336 NPLGDDEASTTVSKTETSQVA; S338 LGDDEASTTVSKTETSQVAPA; PMID 9099669
